Organism: Homo sapiens

Receptors in cell-cell communication lists:
RTN4R (Reticulon-4 receptor): listed by ConnectomeDB2025, LIANA consensus, NicheNet v2, connectomeDB2020; plasma membrane ligand; PMID 30477585
RTN4RL1 (Reticulon-4 receptor-like 1): listed by ConnectomeDB2025, LIANA consensus, connectomeDB2020; plasma membrane ligand; PMID 30477585
RTN4RL2 (Reticulon-4 receptor-like 2): listed by ConnectomeDB2025, LIANA consensus, connectomeDB2020; plasma membrane ligand; PMID 30477585

Ligand: ADGRB1
Protein name: Adhesion G protein-coupled receptor B1